Curated chemical-gene interactions, Comparative Toxicogenomics Database
Organism: Homo sapiens

The compound results in increased activity of protein:
- LPL (PMID 8497455)

Compound: Fibric Acids (MeSH D058607)
